A compound

Properties
* Formula: C7H9N3O4
* Exact mass: 199.0593
* Mol weight: 199.1641

Name of this compound: 5-Nitro-2-furancarboxaldehyde (2-hydroxyethyl)hydrazone
KEGG compound C15178

Cross-references
* PubChem: 17396175
* ChEBI: 79696
* NIKKAJI: J2.790.277D
